One subsystem of OptFlux repository model iSR432, a genome-scale metabolic model of an organism that the file does not name: 1 reaction.

1. methylglyoxalsynthase, EC 4.2.3.3
   Dihydroxyacetone phosphate → Methylglyoxal + Phosphate  (cytosol)

Subsystem: Pyruvate Metabolism